# Isoaspartyl peptidase/L-asparaginase (gene ASRGL1, UniProt Q7L266, HMDBP03342, locus 11q12.3); also called Asparaginase-like protein 1, L-asparagine amidohydrolase, Beta-aspartyl-peptidase, Isoaspartyl dipeptidase

Organism: Homo sapiens
Type: enzyme
EC: 3.4.19.5, 3.5.1.1
Location: Cytoplasm
General function: Involved in hydrolase activity
Specific function: Has both L-asparaginase and beta-aspartyl peptidase activity. May be involved in the production of L-aspartate, which can act as an excitatory neurotransmitter in some brain regions. Is highly active with L-Asp beta-methyl ester. Besides, has catalytic activity toward beta-aspartyl dipeptides and their methyl esters, including beta-L-Asp-L-Phe, beta-L-Asp-L-Phe methyl ester (aspartame), beta-L-Asp-L-Ala, beta-L-Asp-L-Leu and beta-L-Asp-L-Lys. Does not have aspartylglucosaminidase activity and is inactive toward GlcNAc-L-Asn. Likewise, has no activity toward glutamine.
Domains: Asparaginase_2 (PF01112)

## Pathways
Aspartate Metabolism (SMP00067); Canavan Disease (SMP00175); Hypoacetylaspartia (SMP00192); Nitrogen metabolism (map00910)

## Associated metabolites
L-Aspartic acid (PMID 17139284, 17016423); L-Asparagine; Ammonia; Water

## Gene Ontology
Biological process: asparagine catabolic process via L-aspartate; proteolysis
Cellular component: cytoplasm; nucleus; microtubule cytoskeleton
Function: catalytic activity; hydrolase activity
Molecular function: asparaginase activity; beta-aspartyl-peptidase activity

## References
PMID 14702039, PMID 15489334, PMID 19413330, PMID 11984834, PMID 14654938